Organism: Clostridium perfringens (strain 13 / Type A)

Sub-pathway: GMP from XMP (L-Gln route)
Step 1 of 1: GMP synthase [glutamine-hydrolyzing], gene guaA (CPE2275), UniProt Q8XI46, EC 6.3.5.2
  XMP + L-glutamine + ATP + H2O = GMP + L-glutamate + AMP + diphosphate + 2 H(+) [RHEA:11680]
  Function: Catalyzes the synthesis of GMP from XMP.
  Evidence for the pathway: by sequence model

Pathway: GMP biosynthesis (purine metabolism) in Clostridium perfringens (strain 13 / Type A).
